Lipoteichoic acid biosynthesis in Bacillus thuringiensis subsp. konkukian (strain 97-27)

Class: Cell wall biogenesis

Member: D-alanine--D-alanyl carrier protein ligase, gene dltA (BT9727_1259), UniProt Q6HLH7, EC 6.2.1.54
  holo-[D-alanyl-carrier protein] + D-alanine + ATP = D-alanyl-[D-alanyl-carrier protein] + AMP + diphosphate [RHEA:55132]
  Location: Cytoplasm
  Evidence for the pathway: by sequence model
Member: D-alanyl carrier protein, gene dltC (BT9727_1257), UniProt Q6HLH9
  Location: Cytoplasm
  Function: Carrier protein involved in the D-alanylation of lipoteichoic acid (LTA). The loading of thioester-linked D-alanine onto DltC is catalyzed by D-alanine--D-alanyl carrier protein ligase DltA. The DltC-carried D-alanyl group is further transferred to cell membrane phosphatidylglycerol (PG) by forming an ester bond, probably catalyzed by DltD. D-alanylation of LTA plays an important role in modulating the properties of the cell wall in Gram-positive bacteria, influencing the net charge of the cell wall.
  Evidence for the pathway: by sequence model
